PTMs of TIGIT: TIGIT binds to CD112, CD113, and CD155
Post-translational modifications of immune checkpoints: unlocking new potentials in cancer immunotherapy. Qiongjie Hu, et al. Exp Hematol Oncol. 2025;14(NA). PMC11907956, F8

PTMs of TIGIT: TIGIT binds to CD112, CD113, and CD155. TIGIT inhibits the PI3K, MAPK, and NF—κB signaling pathways by recruiting SHIP1. TIGIT T cell immunoreceptor with Ig and ITIM domains, Grb2 Growth factor receptor-bound protein 2, β-arrestin 2 Beta-arrestin 2, SHIP Src homology 2 domain-containing inositol 5-phosphatase, TRAF6 Tumor necrosis factor receptor-associated factor 6, NF-kB Nuclear factor kappa-light-chain-enhancer of activated B cells, MAPK Mitogen-activated protein kinase, PI3K Phosphoinositide 3-kinase

Candidate Homo sapiens genes, from OCR of the figure and alias matching: APC, TIGIT, GRB2, TRAF6
